Pathway: L-histidine biosynthesis
Organism: Staphylococcus aureus (strain COL)

Class: Amino-acid biosynthesis

Sub-pathway: L-histidine from 5-phospho-alpha-D-ribose 1-diphosphate
Step 1 of 9: ATP phosphoribosyltransferase, gene hisG (SACOL2703), UniProt Q5HCL8, EC 2.4.2.17
  1-(5-phospho-beta-D-ribosyl)-ATP + diphosphate = 5-phospho-alpha-D-ribose 1-diphosphate + ATP [RHEA:18473]
  Location: Cytoplasm
  Evidence for the pathway: by sequence model
Step 1 of 9: ATP phosphoribosyltransferase regulatory subunit, gene hisZ (SACOL2704), UniProt Q5HCL7
  Location: Cytoplasm
  Function: Required for the first step of histidine biosynthesis. May allow the feedback regulation of ATP phosphoribosyltransferase activity by histidine.
  Evidence for the pathway: by sequence model
Step 2 of 9: Histidine biosynthesis bifunctional protein HisIE, gene hisI (SACOL2696), UniProt Q5HCM5, EC 3.5.4.19, 3.6.1.31
  1-(5-phospho-beta-D-ribosyl)-ATP + H2O = 1-(5-phospho-beta-D-ribosyl)-5'-AMP + diphosphate + H(+) [RHEA:22828]
  1-(5-phospho-beta-D-ribosyl)-5'-AMP + H2O = 1-(5-phospho-beta-D-ribosyl)-5-[(5-phospho-beta-D-ribosylamino)methylideneamino]imidazole-4-carboxamide [RHEA:20049]
  Location: Cytoplasm
Step 3 of 9: Histidine biosynthesis bifunctional protein HisIE, gene hisI (SACOL2696), UniProt Q5HCM5, EC 3.5.4.19, 3.6.1.31
  1-(5-phospho-beta-D-ribosyl)-ATP + H2O = 1-(5-phospho-beta-D-ribosyl)-5'-AMP + diphosphate + H(+) [RHEA:22828]
  1-(5-phospho-beta-D-ribosyl)-5'-AMP + H2O = 1-(5-phospho-beta-D-ribosyl)-5-[(5-phospho-beta-D-ribosylamino)methylideneamino]imidazole-4-carboxamide [RHEA:20049]
  Location: Cytoplasm
Step 4 of 9: 1-(5-phosphoribosyl)-5-[(5-phosphoribosylamino)methylideneamino] imidazole-4-carboxamide isomerase, gene hisA (SACOL2698), UniProt Q5HCM3, EC 5.3.1.16
  1-(5-phospho-beta-D-ribosyl)-5-[(5-phospho-beta-D-ribosylamino)methylideneamino]imidazole-4-carboxamide = 5-[(5-phospho-1-deoxy-D-ribulos-1-ylimino)methylamino]-1-(5-phospho-beta-D-ribosyl)imidazole-4-carboxamide [RHEA:15469]
  Location: Cytoplasm
  Evidence for the pathway: by sequence model
Step 5 of 9: Imidazole glycerol phosphate synthase subunit HisF, gene hisF (SACOL2697), UniProt Q5HCM4, EC 4.3.2.10
  5-[(5-phospho-1-deoxy-D-ribulos-1-ylimino)methylamino]-1-(5-phospho-beta-D-ribosyl)imidazole-4-carboxamide + L-glutamine = D-erythro-1-(imidazol-4-yl)glycerol 3-phosphate + 5-amino-1-(5-phospho-beta-D-ribosyl)imidazole-4-carboxamide + L-glutamate + H(+) [RHEA:24793]
  Location: Cytoplasm
  Evidence for the pathway: by sequence model
Step 5 of 9: Imidazole glycerol phosphate synthase subunit HisH, gene hisH (SACOL2699), UniProt Q5HCM2, EC 4.3.2.10, 3.5.1.2
  5-[(5-phospho-1-deoxy-D-ribulos-1-ylimino)methylamino]-1-(5-phospho-beta-D-ribosyl)imidazole-4-carboxamide + L-glutamine = D-erythro-1-(imidazol-4-yl)glycerol 3-phosphate + 5-amino-1-(5-phospho-beta-D-ribosyl)imidazole-4-carboxamide + L-glutamate + H(+) [RHEA:24793]
  L-glutamine + H2O = L-glutamate + NH4(+) [RHEA:15889]
  Location: Cytoplasm
  Evidence for the pathway: by sequence model
Step 6 of 9: Imidazoleglycerol-phosphate dehydratase, gene hisB (SACOL2700), UniProt Q5HCM1, EC 4.2.1.19
  D-erythro-1-(imidazol-4-yl)glycerol 3-phosphate = 3-(imidazol-4-yl)-2-oxopropyl phosphate + H2O [RHEA:11040]
  Location: Cytoplasm
  Evidence for the pathway: by sequence model
Step 7 of 9: Histidinol-phosphate aminotransferase, gene hisC (SACOL0784), UniProt Q5HHU9, EC 2.6.1.9
  L-histidinol phosphate + 2-oxoglutarate = 3-(imidazol-4-yl)-2-oxopropyl phosphate + L-glutamate [RHEA:23744]
  Cofactors: pyridoxal 5'-phosphate
  Evidence for the pathway: by sequence model
Step 9 of 9: Histidinol dehydrogenase, gene hisD (SACOL2702), UniProt Q5HCL9, EC 1.1.1.23
  L-histidinol + 2 NAD(+) + H2O = L-histidine + 2 NADH + 3 H(+) [RHEA:20641]
  Cofactors: Zn(2+)
  Evidence for the pathway: by sequence model
